Exchange and demand reactions in Yarrowia lipolytica
Subsystem of iYali, a genome-scale metabolic model of Yarrowia lipolytica. It holds 159 reactions.

Boundary reactions, extracellular, leaves the system: (1-3)-beta-D-glucan; (R)-carnitine; (R)-lactate; (R)-mevalonate; (R)-pantothenate; (S)-3-methyl-2-oxopentanoate; (S)-lactate; (S)-malate; 1-(sn-glycero-3-phospho)-1D-myo-inositol; 1-acylglycerophosphocholine; 2'-deoxyuridine; 2-isopropylmalate; 2-methylbutanal; 2-methylbutanol; 2-oxoglutarate; 2-phenylethanol; 3-methylbutanal; 4-aminobenzoate; 5-aminolevulinate; 5-formyltetrahydrofolic acid; 7,8-diaminononanoate; 8-amino-7-oxononanoate; 9H-xanthine; acetaldehyde; acetate; adenine; adenosine 3',5'-bismonophosphate; adenosine; allantoate; allantoin; trehalose; alpha-D-glucosamine 6-phosphate; bicarbonate; biotin; carbon dioxide; choline; citrate; cytidine; cytosine; D-arabinose; D-fructose; D-galactose; D-glucitol; D-mannose; D-ribose; D-xylose; decanoate; deoxycytidine; dTTP; episterol; ergosterol; ethanol; ethanolamine; ethyl acetate; fecosterol; FMN; folate; formate; gamma-aminobutyrate; glutathione disulfide; glutathione; glycerol; L-glycine; glycolaldehyde; glyoxylate; guanine; guanosine; hexadecanal; hypoxanthine; indol-3-ylacetaldehyde; inosine; isoamyl acetate; isoamylol; isobutanol; isobutyl acetate; isobutyraldehyde; L-alanine; L-arabinitol; L-arabinose; L-arginine; L-asparagine; L-aspartate; L-cysteine; L-glucitol; L-glutamate; L-glutamine; L-histidine; L-homoserine; L-isoleucine; L-leucine; L-lysine; L-methionine; L-phenylalanine; L-proline; L-serine; L-sorbose; L-threonine; L-tryptophan; L-tyrosine; L-valine; lanosterol; laurate; maltose; myo-inositol; nicotinate; NMN; octanoate; ornithine; oxaloacetate; palmitate; palmitoleate; phenylacetaldehyde; putrescine; pyridoxine; pyruvate; riboflavin; S-adenosyl-L-methionine; S-methyl-L-methionine; sn-glycero-3-phosphocholine; spermidine; spermine; stearate; succinate; sucrose; sulphite; taurine; TDP; thiamine; TMP; thymidine; tryptophol; uracil; urea; uridine; xanthosine; xylitol; zymosterol; 14-demethyllanosterol; ergosta-5,7,22,24(28)-tetraen-3beta-ol; butyrate; hexanoate; oleate; myristate; raffinose; melibiose; isocitrate; erythritol; D-mannitol.
Boundary reactions, extracellular, both ways: ammonium; H+; iron; oxygen; phosphate; potassium; sodium; sulphate; H2O.
Boundary reactions, extracellular, enters the system: D-glucose.
Boundary reactions, cytoplasm, leaves the system: biomass.